alazopeptin biosynthesis (MetaCyc pathway; reactions matched in BKMS-react)

1. acetyl-CoA + 6-diazo-5-oxo-L-norleucine = CoA + N-acetyl-6-diazo-5-oxo-L-norleucine
   enzyme: 6-diazo-5-oxo-L-norleucine Nalpha-acetyltranferase (EC 2.3.1.307)
   note: natural substrates
   ids: MetaCyc RXN-22523; BRENDA BR53357
2. 6-diazo-5-oxo-L-norleucine + 6-diazo-5-oxo-L-norleucyl-[6-diazo-5-oxo-L-norleucine-carrier protein] = 6-diazo-5-oxo-L-norleucyl-6-diazo-5-oxo-L-norleucine + holo-[6-diazo-5-oxo-L-norleucine-carrier protein] + H+
   enzyme: no enzyme assigned
   note: natural substrates, protein
   ids: MetaCyc RXN-22521
3. ATP + L-alanine + 6-diazo-5-oxo-L-norleucyl-6-diazo-5-oxo-L-norleucine = alazopeptin + AMP + diphosphate + H+
   enzyme:  (EC 6.2.1)
   note: natural substrates
   ids: MetaCyc RXN-22519
4. ATP + N-acetyl-6-diazo-5-oxo-L-norleucine + holo-[6-diazo-5-oxo-L-norleucine-carrier protein] = N-acetyl-6-diazo-5-oxo-L-norleucyl-[6-diazo-5-oxo-L-norleucine-carrier protein] + AMP + diphosphate
   enzyme:  (EC 6.2.1)
   note: natural substrates, protein
   ids: MetaCyc RXN-22520
5. N-acetyl-6-diazo-5-oxo-L-norleucyl-[6-diazo-5-oxo-L-norleucine-carrier protein] + H2O = 6-diazo-5-oxo-L-norleucyl-[6-diazo-5-oxo-L-norleucine-carrier protein] + acetate
   enzyme:  (EC 3.5.1)
   note: natural substrates, protein
   ids: MetaCyc RXN-22522
Gene names in square brackets are Swiss-Prot proteins with that EC number.